Curated chemical-gene interactions, Comparative Toxicogenomics Database
Organism: Canis lupus familiaris

The compound results in decreased localization of protein:
- ABCB11 (PMID 15826951)

Compound: blebbistatin (MeSH C472645)
